Ethoxyquin
Cricetulus griseus, Comparative Toxicogenomics Database, MeSH D005015

Ethoxyquin results in increased activity of protein:
- AKR1B1 (PMID 14676331)

Ethoxyquin results in increased expression of mRNA:
- AKR1B1 (PMID 14676331)

Ethoxyquin results in increased expression of protein:
- AKR1B1 (PMID 14676331)

Interactions in context:
- alrestatin inhibits the reaction [[Ethoxyquin results in increased activity of AKR1B1 protein] which results in decreased susceptibility to Acrolein] (PMID 14676331)
- alrestatin inhibits the reaction [[Ethoxyquin results in increased activity of AKR1B1 protein] which results in decreased susceptibility to glycolaldehyde] (PMID 14676331)
